# rno-miR-149-5p

Organism: Rattus norvegicus
Source: miRTarBase
Content: experimentally tested microRNA to target interactions; genes are those of the organism named

Repressed targets with strong evidence (1):
- Faslg (Fas ligand): Luciferase reporter assay, qRT-PCR, Western blotting (site UAAUGCCUCGAUCAUGAGCCAGA); PMID 33054503
